Bedessem2014 - HiF-1 a -mediated response to hypoxia on the G1/S transition (BioModels MODEL1812040001)

Publication: A mathematical model of HiF-1α-mediated response to hypoxia on the G1/S transition. | Bedessem B, Stéphanou A | Mathematical biosciences , 2/ 2014 , Volume 248 , pages: 31-39 , PubMed ID: 24345497 | UJF-Grenoble 1, CNRS, Laboratory TIMC-IMAG/DyCTIM, UMR 5525, 38041 Grenoble, France. Electronic address: [e-mail removed]. | Hypoxia is known to influence the cell cycle by increasing the G1 phase duration or by inducing a quiescent state (arrest of cell proliferation). This entry into quiescence is a mean for the cell to escape from hypoxia-induced apoptosis. It is suggested that some cancer cells have gain the advantage over normal cells to easily enter into quiescence when environmental conditions, such as oxygen pressure, are unfavorable [43,1]. This ability contributes in the appearance of highly resistant and aggressive tumor phenotypes [2]. The HiF-1α factor is the key actor of the intracellular hypoxia pathway. As tumor cells undergo chronic hypoxic conditions, HiF-1α is present in higher level in cancer than in normal cells. Besides, it was shown that genetic mutations promoting overstabilization of HiF-1α are a feature of various types of cancers [7]. Finally, it is suggested that the intracellular level of HiF-1α can be related to the aggressiveness of the tumors [53,24,4,10]. However, up to now, mathematical models describing the G1/S transition under hypoxia, did not take into account the HiF-1α factor in the hypoxia pathway. Therefore, we propose a mathematical model of the G1/S transition under hypoxia, which explicitly integrates the HiF-1α pathway. The model reproduces the slowing down of G1 phase under moderate hypoxia, and the entry into quiescence of proliferating cells under severe hypoxia. We show how the inhibition of cyclin D by HiF-1α can induce quiescence; this result provides a theoretical explanation to the experimental observations of Wen et al. (2010) [50]. Thus, our model confirms that hypoxia-induced chemoresistance can be linked, for a part, to the negative regulation of cyclin D by HiF-1α.

Format: SBML (L2V4)